Tucatinib ethanolate (JAN)
KEGG drug D12442
Also called: Tucatinib hemiethanolate; Tukysa (TN)

## Properties
- Formula: (C26H24N8O2)2. C2H6O
- Exact mass: 1006.4463
- Mol weight: 1007.11

## Efficacy
- Antineoplastic, Receptor tyrosine kinase inhibitor

## Targets
- ERBB2* (HER2, CD340) [HSA_VAR:2064v1]
- ERBB3 (HER3)

## Pathways of the targets
- MAPK signaling pathway (hsa04010)
- PI3K-Akt signaling pathway (hsa04151)
- Pathways in cancer (hsa05200)
- Breast cancer (hsa05224)

## Networks
- Breast cancer (nt06270)

## Metabolism
- Enzyme: CYP2C8; CYP3A

## Class
- Antineoplastic
- DG01918  Tyrosine kinase inhibitor
- DG01917  Receptor tyrosine kinase inhibitor
- DG03158  HER2 inhibitor
- Metabolizing enzyme substrate
- DG02918  CYP2C8 substrate
- DG01633  CYP3A/CYP3A4 substrate

## Classification
- Anatomical Therapeutic Chemical (ATC) classification > L ANTINEOPLASTIC AND IMMUNOMODULATING AGENTS > L01 ANTINEOPLASTIC AGENTS > L01E PROTEIN KINASE INHIBITORS > L01EH Human epidermal growth factor receptor 2 (HER2) tyrosine kinase inhibitors > L01EH03 Tucatinib
- Therapeutic category of drugs in Japan > 4  Agents affecting cellular function > 42  Antineoplastics > 429  Miscellaneous > 4291  Other Antitumors
- Drug groups > Antineoplastic > DG01918  Tyrosine kinase inhibitor > DG01917  Receptor tyrosine kinase inhibitor > DG03158  HER2 inhibitor > DG03240  Tucatinib
- Drug groups > Metabolizing enzyme substrate > DG02918  CYP2C8 substrate > DG03240  Tucatinib
- Drug groups > Metabolizing enzyme substrate > DG01633  CYP3A/CYP3A4 substrate > DG03240  Tucatinib
- Target-based classification of drugs > Protein kinases > Receptor tyrosine kinases (RTK) > EGFR family > ERBB2* (HER2, CD340) [HSA_VAR:2064v1]
- Target-based classification of drugs > Protein kinases > Receptor tyrosine kinases (RTK) > EGFR family > ERBB3 (HER3)
- New drug approvals in Japan [br08318.html] > Drugs with new active ingredients
- New drug approvals in the USA, Europe and Japan [br08328.html] > Approval dates by FDA, EMA and PMDA
- Drug metabolizing enzymes and transporters [br08309.html] > Drug metabolizing enzymes

## Comment
- Therapeutic category: 4291
- ATC code: L01EH03
- Chemical structure group: DG03240
- Product (DG03240): D11141<US> D12442<JP>

## Cross-references
- CAS: 1429755-56-5
- PubChem: 497620855
